MNXR174221: biotin synthase

Reaction: (4R,5S)-dethiobiotin (MNXM1020) [side 1] + 2 S-adenosyl-L-methionine (MNXM1363767) [side 1] + a sulfurated [sulfur carrier] (MNXM162398) [side 1] + L-cysteine (MNXM738068) [side 2] = 2 5'-deoxyadenosine (MNXM1103313) [side 1] + L-alanine (MNXM1105732) [side 2] + biotin (MNXM304) [side 1] + 2 L-methionine (MNXM738804) [side 1] + an unsulfurated [sulfur carrier] (MNXM96151) [side 1]
Not balanced or not checked. Transport between compartments.
Compounds:
- (4R,5S)-dethiobiotin (MNXM1020; chebi:149473), C10H17N2O3, charge -1, SMILES C[C@@H]1NC(=O)N[C@@H]1CCCCCC(=O)[O-]
- S-adenosyl-L-methionine (MNXM1363767; chebi:59789), C15H23N6O5S, charge 1, SMILES C[S+](CC[C@H]([NH3+])C(=O)[O-])C[C@H]1O[C@@H](N2C=NC3=C2N=CN=C3N)[C@H](O)[C@@H]1O
- a sulfurated [sulfur carrier] (MNXM162398; metacycM:Sulfurated-Sulfur-Acceptors), H4S*, charge 0, SMILES [H]S[*]([H])([H])[H]
- L-cysteine (MNXM738068; chebi:35235), C3H7NO2S, charge 0, SMILES [NH3+][C@@H](CS)C(=O)[O-]
- 5'-deoxyadenosine (MNXM1103313; chebi:17319), C10H13N5O3, charge 0, SMILES C[C@H]1O[C@@H](N2C=NC3=C2N=CN=C3N)[C@H](O)[C@@H]1O
- L-alanine (MNXM1105732; chebi:57972), C3H7NO2, charge 0, SMILES C[C@H]([NH3+])C(=O)[O-]
- biotin (MNXM304; chebi:57586), C10H15N2O3S, charge -1, SMILES O=C([O-])CCCC[C@@H]1SC[C@@H]2NC(=O)N[C@@H]21
- L-methionine (MNXM738804; chebi:57844), C5H11NO2S, charge 0, SMILES CSCC[C@H]([NH3+])C(=O)[O-]
- an unsulfurated [sulfur carrier] (MNXM96151; metacycM:Unsulfurated-Sulfur-Acceptors), H4*, charge 0, SMILES [H][*]([H])([H])[H]
EC numbers: 2.8.1.6 (biotin synthase)

The same reaction in each source database:
- ModelSEED rxn17732 (biotin synthase; 2.8.1.6-RXN.m; bioB; dethiobiotin:sulfur sulfurtransferase): 2 S-Adenosyl-L-methionine [inside] + L-Cysteine [outside] + Dethiobiotin [inside] + Sulfurated-Sulfur-Acceptors [inside] = L-Alanine [outside] + 2 L-Methionine [inside] + BIOT [inside] + 2 5'-Deoxyadenosine [inside] + Unsulfurated-Sulfur-Acceptors [inside]
- ModelSEED rxn37951 (2.8.1.6-RXN.v; bioB; biotin synthase; dethiobiotin:sulfur sulfurtransferase): 2 S-Adenosyl-L-methionine [inside] + L-Cysteine [outside] + Dethiobiotin [inside] + Sulfurated-Sulfur-Acceptors [inside] = L-Alanine [outside] + 2 L-Methionine [inside] + BIOT [inside] + 2 5'-Deoxyadenosine [inside] + Unsulfurated-Sulfur-Acceptors [inside]
